EC 2.7.7.B20: glucose-1-phosphate adenylyltransferase (BRENDA)
Reaction: dATP + alpha-D-glucose 1-phosphate = diphosphate + dADP-alpha-D-glucose
Class: Transferases > Transferring phosphorus-containing groups > Nucleotidyltransferases
Synonyms: ST0452

Zhang, Z.; Tsujimura, M.; Akutsu, J.; Sasaki, M.; Tajima, H.; Kawarabayasi, Y. Identification of an extremely thermostable enzyme with dual sugar-1-phosphate nucleotidylyltransferase activities from an acidothermophilic archaeon, Sulfolobus tokodaii strain 7 (2005), J. Biol. Chem., 280, 9698-9705.
Organisms: Sulfurisphaera tokodaii, Sulfurisphaera tokodaii 7
Protein: STK_04520 (Q975F9) [Sulfurisphaera tokodaii, Sulfurisphaera tokodaii 7]
Substrates and products: dATP + alpha-D-glucose 1-phosphate -> diphosphate + dADP-alpha-D-glucose (maximal velocity of the reverse reaction is 11.4fold of the maximal velocity of the forward reaction. The multifunctional enzyme also shows activity with UTP + alpha-D-glucose 1-phosphate (EC 2.7.7.9, UTP-glucose-1-phosphate uridylyltransferase), UTP + N-acetylglucosamine 1-phosphate (EC 2.7.7.23, UDP-N-acetylglucosamine diphosphorylase), dTTP + alpha-D-glucose 1-phosphate (EC 2.7.7.24, glucose-1-phosphate thymidylyltransferase), dTTP + N-acetyl-alpha-D-glucosamine 1-phosphate (N-acetylglucosamine 1-phosphate thymidylyltransferase), dCTP + alpha-D-glucose 1-phosphate (glucose-1-phosphate cytidylyltransferase), dGTP + alpha-D-glucose 1-phosphate (glucose-1-phosphate adenylyltransferase). No activity with: alpha-D-glucose 1-phosphate + dATP, alpha-D-glucose 1-phosphate + dCTP, alpha-D-glucose 1-phosphate + dGTP, UTP + alpha-D-mannose1-phosphate, UTP + alpha-D-galactose 1-phosphate, UTP + alpha-D-glucosamine 1-phosphate) [Sulfurisphaera tokodaii]
Specific activity: 0.53 µmol/min/mg (pH 7.5, 80°C, substrates: dATP + alpha-D-glucose 1-phosphate) [Sulfurisphaera tokodaii]
pH optimum: 7.5 (assay at) [Sulfurisphaera tokodaii]
Temperature optimum: 80 °C (assay at) [Sulfurisphaera tokodaii]
Cloning: expression in Escherichia coli, wild-type and truncated enzyme form lacking the 170-residues C-terminal domain [Sulfurisphaera tokodaii]
Names used: ST0452 (locus name) [Sulfurisphaera tokodaii]

Zhang, Z.; Tsujimura, M.; Akutsu, J.; Sasaki, M.; Tajima, H.; Kawarabayasi, Y. Identification of an extremely thermostable enzyme with dual sugar-1-phosphate nucleotidylyltransferase activities from an acidothermophilic archaeon, Sulfolobus tokodaii strain 7 (2005), J. Biol. Chem., 280, 9698-9705 .
Organisms: Sulfurisphaera tokodaii, Sulfurisphaera tokodaii DSM 16993
Protein: STK_04520 (Q975F9) [Sulfurisphaera tokodaii, Sulfurisphaera tokodaii DSM 16993]
Substrates and products: dATP + alpha-D-glucose 1-phosphate -> diphosphate + dADP-alpha-D-glucose (activity is 40% compared to the activity with dTTP, cf 2.7.7.24) [Sulfurisphaera tokodaii]
pH optimum: 8.5 [Sulfurisphaera tokodaii]
pH range: 6-10 (pH 6.0: about 50% of maximal activity, pH 10.0: about 60% of maximal activity) [Sulfurisphaera tokodaii]
Temperature optimum: 95 °C [Sulfurisphaera tokodaii]
Temperature range: 70-100 °C (70°C: about 40% of maximal activity, 100°C: about 80% of maximal activity) [Sulfurisphaera tokodaii]
Thermal stability: 80 °C (half-life: 180 min) [Sulfurisphaera tokodaii]; 95 °C (half-life: 60 min) [Sulfurisphaera tokodaii]
Cloning: expression in Escherichia coli BL21-Codon Plus (DE3)-RIL cells [Sulfurisphaera tokodaii]
Names used: ST0452 [Sulfurisphaera tokodaii]